Network: HPV E7 to cell cycle G1/S
KEGG network element N00361, Homo sapiens
Type: Pathogen

Definition:
E7 -> (RB1,RBL1,RBL2) // E2F

Steps:
1. E7 (Alphapapillomavirus protein E7) acts upstream of (RB1,RBL1,RBL2).
2. (RB1,RBL1,RBL2) has lost its interaction with E2F (E2F1, E2F2, E2F3).

Perturbants:
  K21809 (E7)  E7; HPV protein E7

Genes:
  RB1; RB transcriptional corepressor 1 (GeneID 5925)
  RBL1; RB transcriptional corepressor like 1 (GeneID 5933)
  RBL2; RB transcriptional corepressor like 2 (GeneID 5934)
  E2F1; E2F transcription factor 1 (GeneID 1869)
  E2F2; E2F transcription factor 2 (GeneID 1870)
  E2F3; E2F transcription factor 3 (GeneID 1871)

Network maps:
  Human papillomavirus (HPV) (nt06166)

Pathways:
  Human papillomavirus infection (hsa05165)

Diseases:
  Cervical cancer (H00030)

References:
  Boshoff C and Weiss R. AIDS-related malignancies. Nat Rev Cancer 2:373-82 (2002) doi:10.1038/nrc797
  Lehoux M et al. Molecular mechanisms of human papillomavirus-induced carcinogenesis. Public Health Genomics 12:268-80 (2009) doi:10.1159/000214918
  Moody CA and Laimins LA. Human papillomavirus oncoproteins: pathways to transformation. Nat Rev Cancer 10:550-60 (2010) doi:10.1038/nrc2886
  de Freitas AC et al. Molecular targets of HPV oncoproteins: potential biomarkers for cervical carcinogenesis. Biochim Biophys Acta 1845:91-103 (2014) doi:10.1016/j.bbcan.2013.12.004
